Tricarboxylic acid cycle in Chlorobium phaeobacteroides (strain BS1)

Class: Carbohydrate metabolism

Sub-pathway: succinate from succinyl-CoA (ligase route)
Step 1 of 1: Succinate--CoA ligase [ADP-forming] subunit beta, gene sucC (Cphamn1_0667), UniProt B3EN95, EC 6.2.1.5
  succinyl-CoA + ADP + phosphate => succinate + ATP + CoA [RHEA:17661]
  succinyl-CoA + GDP + phosphate => GTP + succinate + CoA [RHEA:22120]
  Cofactors: Mg(2+)
  Function: Succinyl-CoA synthetase functions in the citric acid cycle (TCA), coupling the hydrolysis of succinyl-CoA to the synthesis of either ATP or GTP and thus represents the only step of substrate-level phosphorylation in the TCA. The beta subunit provides nucleotide specificity of the enzyme and binds the substrate succinate, while the binding sites for coenzyme A and phosphate are found in the alpha subunit.
  Evidence for the pathway: by sequence model
